LRTM2
Organism: Homo sapiens
Protein name: Leucine-rich repeat and transmembrane domain-containing protein 2

Ligands in cell-cell communication lists:
1. IL6R (Interleukin-6 receptor subunit alpha): listed by Cellinker (via LIANA)